Caspase 6
Class: enzyme
Family: C14: Caspase
Genes: human CASP6; mouse Casp6; rat Casp6

Ligands:
Ac-VEID-CHO (inhibitor, inhibition, selective; pIC50 8.1; human; PMID 19326941)
Z-VEID-FMK (inhibitor, inhibition, selective; human; PMID 11953316)